Organism: Saccharomyces cerevisiae S288C
Source: Saccharomyces Genome Database (part 1 of 3)

Targets (1000):
- RDN25-1, 25S ribosomal RNA: microarray RNA expression level
- SNR189 (snR189), ncRNA: chromatin immunoprecipitation-chip
- SNR37 (snR37), ncRNA: chromatin immunoprecipitation-chip
- SNR41 (snR41), ncRNA: chromatin immunoprecipitation-chip
- SNR51 (snR51), ncRNA: chromatin immunoprecipitation-chip
- SNR59 (snR59), ncRNA: microarray RNA expression level
- SNR70 (snR70), ncRNA: chromatin immunoprecipitation-chip
- SNR83 (snR83), ncRNA: chromatin immunoprecipitation-chip
- YNCG0043C (tG(GCC)G2), tRNA-Gly: chromatin immunoprecipitation-chip
- YNCP0017C (tK(UUU)P), tRNA-Lys: chromatin immunoprecipitation-chip
- SUF8 (tP(UGG)H), tRNA-Pro: chromatin immunoprecipitation-chip
- YNCB0013W (tQ(UUG)B), tRNA-Gln: microarray RNA expression level
- EFB1 (YAL003W), translation elongation factor 1 subunit beta: chromatin immunoprecipitation-chip, cellular response to heat
- ERP2 (YAL007C), Erp2p: microarray RNA expression level
- FUN14 (YAL008W), Fun14p: chromatin immunoprecipitation-chip, cellular response to heat
- LDS1 (YAL018C), Lds1p: chromatin immunoprecipitation-chip, cellular response to heat
- MAK16 (YAL025C), ribosome biosynthesis protein MAK16: chromatin immunoprecipitation-chip, cellular response to heat
- MYO4 (YAL029C), myosin 4: chromatin immunoprecipitation-chip, cellular response to heat
- SNC1 (YAL030W), SNAP receptor SNC1: chromatin immunoprecipitation-chip, cellular response to heat; chromatin immunoprecipitation-chip
- GIP4 (YAL031C), protein phosphatase regulator GIP4: chromatin immunoprecipitation-chip, cellular response to heat; chromatin immunoprecipitation-chip
- PTA1 (YAL043C), RNA-processing protein PTA1: chromatin immunoprecipitation-chip, cellular response to heat
- FLC2 (YAL053W), flavin adenine dinucleotide transporter FLC2: chromatin immunoprecipitation-chip, cellular response to heat
- BDH1 (YAL060W), (R,R)-butanediol dehydrogenase: microarray RNA expression level
- YAR009C, truncated gag-pol fusion protein: microarray RNA expression level
- YAR010C, gag protein: microarray RNA expression level
- HTB2 (YBL002W), histone H2B: chromatin immunoprecipitation-chip, cellular response to heat
- HTA2 (YBL003C), histone H2A: chromatin immunoprecipitation-chip, cellular response to heat
- UTP20 (YBL004W), Utp20p: chromatin immunoprecipitation-chip, cellular response to heat
- YBL005W-A, gag protein: microarray RNA expression level
- YBL005W-B, gag-pol fusion protein: microarray RNA expression level
- SCT1 (YBL011W), bifunctional glycerol-3-phosphate/glycerone-phosphate O-acyltransferase SCT1: chromatin immunoprecipitation-chip, cellular response to heat
- YBL029C-A, uncharacterized protein: chromatin immunoprecipitation-chip, cellular response to heat
- STU1 (YBL034C), Stu1p: chromatin immunoprecipitation-chip, cellular response to heat
- ERD2 (YBL040C), Erd2p: chromatin immunoprecipitation-chip, cellular response to heat
- FUI1 (YBL042C), uridine permease: chromatin immunoprecipitation-chip, cellular response to heat
- PSY4 (YBL046W), Psy4p: chromatin immunoprecipitation-chip, cellular response to heat; chromatin immunoprecipitation-chip
- EDE1 (YBL047C), Ede1p: chromatin immunoprecipitation-chip
- SEC17 (YBL050W), alpha-soluble NSF attachment protein SEC17: chromatin immunoprecipitation-chip, cellular response to heat
- PIN4 (YBL051C), Pin4p: chromatin immunoprecipitation-chip, cellular response to heat
- SAS3 (YBL052C), histone acetyltransferase: chromatin immunoprecipitation-chip, cellular response to heat
- YBL055C, 3'-5'-exodeoxyribonuclease: chromatin immunoprecipitation-chip, cellular response to heat
- SHP1 (YBL058W), protein phosphatase regulator SHP1: chromatin immunoprecipitation-chip
- ILS1 (YBL076C), isoleucine--tRNA ligase ILS1: chromatin immunoprecipitation-chip, cellular response to heat
- YBL077W: microarray RNA expression level
- ATG8 (YBL078C), ubiquitin-like protein ATG8: chromatin immunoprecipitation-chip, cellular response to heat
- ALG3 (YBL082C), dolichyl-P-Man:Man(5)GlcNAc(2)-PP-dolichol alpha-1,3-mannosyltransferase: microarray RNA expression level
- CDC27 (YBL084C), anaphase promoting complex subunit CDC27: chromatin immunoprecipitation-chip, cellular response to heat
- SFT2 (YBL102W), Sft2p: chromatin immunoprecipitation-chip, cellular response to heat
- RTG3 (YBL103C), Rtg3p: chromatin immunoprecipitation-chip, cellular response to heat
- PKC1 (YBL105C), protein kinase C: chromatin immunoprecipitation-chip, cellular response to heat
- RER2 (YBR002C), ditrans,polycis-polyprenyl diphosphate synthase: chromatin immunoprecipitation-chip, cellular response to heat
- COQ1 (YBR003W), trans-hexaprenyltranstransferase: chromatin immunoprecipitation-chip, cellular response to heat
- RCR1 (YBR005W), Rcr1p: microarray RNA expression level
- YBR012W-A, gag protein: microarray RNA expression level
- KAP104 (YBR017C), Kap104p: chromatin immunoprecipitation-chip, cellular response to heat
- ETR1 (YBR026C), enoyl-: microarray RNA expression level
- HMT1 (YBR034C), protein-arginine omega-N methyltransferase HMT1: chromatin immunoprecipitation-chip, cellular response to heat
- SCO1 (YBR037C), Cu-binding protein SCO1: chromatin immunoprecipitation-chip, cellular response to heat
- RPS11B (YBR048W), 40S ribosomal protein uS17 RPS11B: microarray RNA expression level
- MNC1 (YBR056W-A), Mnc1p: chromatin immunoprecipitation-chip, cellular response to heat
- ECM2 (YBR065C), Pre-mRNA-splicing factor ECM2: chromatin immunoprecipitation-chip, cellular response to heat
- ALG14 (YBR070C), N-acetylglucosaminyldiphosphodolichol N-acetylglucosaminyltransferase anchoring subunit ALG14: chromatin immunoprecipitation-chip, cellular response to heat
- HSP26 (YBR072W), chaperone protein HSP26: microarray RNA expression level
- SLM4 (YBR077C), Slm4p: chromatin immunoprecipitation-chip, cellular response to heat
- UBC4 (YBR082C), E2 ubiquitin-conjugating protein UBC4: chromatin immunoprecipitation-chip, cellular response to heat; microarray RNA expression level
- RPL19A (YBR084C-A), 60S ribosomal protein eL19 RPL19A: microarray RNA expression level
- TIM12 (YBR091C), Tim12p: chromatin immunoprecipitation-chip, cellular response to heat
- PHO3 (YBR092C), acid phosphatase PHO3: chromatin immunoprecipitation-chip, cellular response to heat; microarray RNA expression level
- RXT2 (YBR095C), Rxt2p: chromatin immunoprecipitation-chip, cellular response to heat; chromatin immunoprecipitation-chip
- YBR096W, uncharacterized protein: chromatin immunoprecipitation-chip, cellular response to heat; chromatin immunoprecipitation-chip
- FES1 (YBR101C), Hsp70 nucleotide exchange factor FES1: chromatin immunoprecipitation-chip, cellular response to heat
- TEF2 (YBR118W), translation elongation factor EF-1 alpha: microarray RNA expression level
- TPS1 (YBR126C), alpha,alpha-trehalose-phosphate synthase (UDP-forming) TPS1: chromatin immunoprecipitation-chip, cellular response to heat
- SHE3 (YBR130C), She3p: chromatin immunoprecipitation-chip, cellular response to heat; chromatin immunoprecipitation-chip
- CCZ1 (YBR131W), Ccz1p: chromatin immunoprecipitation-chip, cellular response to heat; chromatin immunoprecipitation-chip
- IRA1 (YBR140C), GTPase-activating protein IRA1: chromatin immunoprecipitation-chip, cellular response to heat
- SUP45 (YBR143C), translation termination factor eRF1: chromatin immunoprecipitation-chip, cellular response to heat
- EXO5 (YBR163W), Exo5p: chromatin immunoprecipitation-chip, cellular response to heat
- ARL1 (YBR164C), Arf family GTPase ARL1: chromatin immunoprecipitation-chip, cellular response to heat; chromatin immunoprecipitation-chip
- UBS1 (YBR165W), Ubs1p: chromatin immunoprecipitation-chip, cellular response to heat; chromatin immunoprecipitation-chip
- NPL4 (YBR170C), nuclear protein localization protein 4: chromatin immunoprecipitation-chip, cellular response to heat; chromatin immunoprecipitation-chip
- SEC66 (YBR171W), Sec63 complex subunit SEC66: chromatin immunoprecipitation-chip, cellular response to heat; chromatin immunoprecipitation-chip
- UMP1 (YBR173C), Ump1p: chromatin immunoprecipitation-chip, cellular response to heat
- SWD3 (YBR175W), Swd3p: chromatin immunoprecipitation-chip, cellular response to heat
- FZO1 (YBR179C), mitofusin: chromatin immunoprecipitation-chip
- DTR1 (YBR180W), Dtr1p: chromatin immunoprecipitation-chip
- YBR182C-A, uncharacterized protein: chromatin immunoprecipitation-chip, cellular response to heat
- YPC1 (YBR183W), phytoceramidase: chromatin immunoprecipitation-chip, cellular response to heat
- ROT2 (YBR229C), glucan 1,3-alpha-glucosidase ROT2: chromatin immunoprecipitation-chip, cellular response to heat
- ARC40 (YBR234C), Arc40p: chromatin immunoprecipitation-chip, cellular response to heat
- ABD1 (YBR236C), mRNA (guanine-N7)-methyltransferase: chromatin immunoprecipitation-chip
- PRP5 (YBR237W), DEAD-box RNA helicase PRP5: chromatin immunoprecipitation-chip
- ARO4 (YBR249C), 3-deoxy-7-phosphoheptulonate synthase ARO4: microarray RNA expression level
- SRB6 (YBR253W), Srb6p: chromatin immunoprecipitation-chip, cellular response to heat
- MAL32 (YBR299W), alpha-glucosidase MAL32: chromatin immunoprecipitation-chip, cellular response to heat
- ILV6 (YCL009C), acetolactate synthase regulatory subunit: microarray RNA expression level
- SGF29 (YCL010C), Sgf29p: microarray RNA expression level
- YCL020W, gag protein: microarray RNA expression level
- POF1 (YCL047C), nicotinamide-nucleotide adenylyltransferase: chromatin immunoprecipitation-chip, cellular response to heat
- SPB1 (YCL054W), 27S pre-rRNA (guanosine2922-2'-O)-methyltransferase: chromatin immunoprecipitation-chip, cellular response to heat
- VAC17 (YCL063W), Vac17p: chromatin immunoprecipitation-chip, cellular response to heat
- CHA1 (YCL064C), L-serine/L-threonine ammonia-lyase CHA1: microarray RNA expression level
- YCP4 (YCR004C), flavodoxin-like fold family protein: microarray RNA expression level
- ADP1 (YCR011C), putative ATP-dependent permease ADP1: chromatin immunoprecipitation-chip, cellular response to heat
- PGK1 (YCR012W), phosphoglycerate kinase: chromatin immunoprecipitation-chip, cellular response to heat
- BPH1 (YCR032W), Bph1p: chromatin immunoprecipitation-chip
- ELO2 (YCR034W), fatty acid elongase ELO2: microarray RNA expression level
- TAF2 (YCR042C), transcription initiation factor TFIID subunit TAF2: chromatin immunoprecipitation-chip
- SED4 (YCR067C), GTPase-activating protein SED4: chromatin immunoprecipitation-chip
- ATG15 (YCR068W), triglyceride lipase ATG15: chromatin immunoprecipitation-chip, cellular response to heat; chromatin immunoprecipitation-chip
- SSK22 (YCR073C), mitogen-activated protein kinase kinase kinase SSK22: chromatin immunoprecipitation-chip, cellular response to heat
- SOL2 (YCR073W-A), Sol2p: chromatin immunoprecipitation-chip, cellular response to heat
- OCA4 (YCR095C), Oca4p: chromatin immunoprecipitation-chip, cellular response to heat
- ADH7 (YCR105W), NADP-dependent alcohol dehydrogenase: chromatin immunoprecipitation-chip, cellular response to heat
- MED2 (YDL005C), Med2p: chromatin immunoprecipitation-chip, cellular response to heat
- RTK1 (YDL025C), putative serine/threonine protein kinase RTK1: chromatin immunoprecipitation-chip, cellular response to heat
- DBP10 (YDL031W), ATP-dependent RNA helicase DBP10: chromatin immunoprecipitation-chip, cellular response to heat
- PUS9 (YDL036C), pseudouridine synthase PUS9: chromatin immunoprecipitation-chip, cellular response to heat
- BSC1 (YDL037C), Bsc1p: microarray RNA expression level
- PRM7 (YDL039C), pheromone-regulated protein PRM7: chromatin immunoprecipitation-chip, cellular response to heat
- FAD1 (YDL045C), FMN adenylyltransferase: chromatin immunoprecipitation-chip, cellular response to heat
- MRP10 (YDL045W-A), mitochondrial 37S ribosomal protein mS37 MRP10: chromatin immunoprecipitation-chip
- SIT4 (YDL047W), type 2A-related serine/threonine-protein phosphatase SIT4: chromatin immunoprecipitation-chip, cellular response to heat
- KNH1 (YDL049C), Knh1p: chromatin immunoprecipitation-chip, cellular response to heat
- SLC1 (YDL052C), 1-acylglycerol-3-phosphate O-acyltransferase SLC1: microarray RNA expression level
- BDF2 (YDL070W), Bdf2p: chromatin immunoprecipitation-chip, cellular response to heat
- YET3 (YDL072C), Yet3p: chromatin immunoprecipitation-chip, cellular response to heat
- SUB2 (YDL084W), ATP-dependent RNA helicase SUB2: chromatin immunoprecipitation-chip, cellular response to heat
- YDL085C-A, uncharacterized protein: chromatin immunoprecipitation-chip, cellular response to heat
- ASM4 (YDL088C), FG-nucleoporin ASM4: chromatin immunoprecipitation-chip, cellular response to heat
- PMT1 (YDL095W), dolichyl-phosphate-mannose-protein mannosyltransferase PMT1: chromatin immunoprecipitation-chip, cellular response to heat
- RPN6 (YDL097C), proteasome regulatory particle lid subunit RPN6: chromatin immunoprecipitation-chip, cellular response to heat
- TRM3 (YDL112W), tRNA (guanosine(18)-2'-O)-methyltransferase: chromatin immunoprecipitation-chip, cellular response to heat
- HNT1 (YDL125C), adenosine 5'-monophosphoramidase: chromatin immunoprecipitation-chip, cellular response to heat
- ARF2 (YDL137W), Arf family GTPase ARF2: chromatin immunoprecipitation-chip
- RPO21 (YDL140C), DNA-directed RNA polymerase II core subunit RPO21: chromatin immunoprecipitation-chip
- BPL1 (YDL141W), biotin--: chromatin immunoprecipitation-chip, cellular response to heat
- RPC53 (YDL150W), DNA-directed RNA polymerase III subunit C53: chromatin immunoprecipitation-chip, cellular response to heat
- CLB3 (YDL155W), B-type cyclin CLB3: chromatin immunoprecipitation-chip, cellular response to heat; chromatin immunoprecipitation-chip
- UGA3 (YDL170W), Uga3p: chromatin immunoprecipitation-chip, cellular response to heat
- GLT1 (YDL171C), glutamate synthase (NADH): chromatin immunoprecipitation-chip, cellular response to heat
- PAR32 (YDL173W), Par32p: chromatin immunoprecipitation-chip
- DLD1 (YDL174C), D-lactate dehydrogenase: chromatin immunoprecipitation-chip
- YDL186W, uncharacterized protein: chromatin immunoprecipitation-chip
- PPH22 (YDL188C), phosphoprotein phosphatase 2A catalytic subunit PPH22: chromatin immunoprecipitation-chip
- NHP2 (YDL208W), snoRNA-binding protein NHP2: chromatin immunoprecipitation-chip, cellular response to heat
- CWC2 (YDL209C), active spliceosome conformation promoter CWC2: chromatin immunoprecipitation-chip, cellular response to heat
- SHR3 (YDL212W), Shr3p: chromatin immunoprecipitation-chip
- NOP6 (YDL213C), Nop6p: chromatin immunoprecipitation-chip
- GDH2 (YDL215C), glutamate dehydrogenase (NAD(+)): chromatin immunoprecipitation-chip, cellular response to heat
- SHS1 (YDL225W), septin SHS1: chromatin immunoprecipitation-chip, cellular response to heat; chromatin immunoprecipitation-chip
- GCS1 (YDL226C), GTPase-activating protein GCS1: chromatin immunoprecipitation-chip
- YPD1 (YDL235C), Ypd1p: chromatin immunoprecipitation-chip, cellular response to heat
- RCR2 (YDR003W), Rcr2p: chromatin immunoprecipitation-chip, cellular response to heat; chromatin immunoprecipitation-chip
- RPL4B (YDR012W), 60S ribosomal protein uL4 RPL4B: microarray RNA expression level
- GCV1 (YDR019C), glycine decarboxylase subunit T: chromatin immunoprecipitation-chip, cellular response to heat
- REG1 (YDR028C), protein phosphatase regulator REG1: chromatin immunoprecipitation-chip
- PST2 (YDR032C), flavodoxin-like fold family protein: chromatin immunoprecipitation-chip, cellular response to heat
- YDR034C-C, gag protein: microarray RNA expression level
- EHD3 (YDR036C), mitochondrial 37S ribosomal protein mS47 EHD3: chromatin immunoprecipitation-chip, cellular response to heat; chromatin immunoprecipitation-chip
- KRS1 (YDR037W), lysine--tRNA ligase KRS1: chromatin immunoprecipitation-chip
- VMS1 (YDR049W), Vms1p: chromatin immunoprecipitation-chip, cellular response to heat
- TPI1 (YDR050C), triose-phosphate isomerase TPI1: chromatin immunoprecipitation-chip, cellular response to heat
- MAK21 (YDR060W), RNA-binding ribosome biosynthesis protein MAK21: chromatin immunoprecipitation-chip, cellular response to heat
- SNF11 (YDR073W), Snf11p: chromatin immunoprecipitation-chip, cellular response to heat
- SED1 (YDR077W), Sed1p: chromatin immunoprecipitation-chip, cellular response to heat
- YDR098C-A, gag protein: microarray RNA expression level
- YDR098C-B, gag-pol fusion protein: microarray RNA expression level
- KIN1 (YDR122W), serine/threonine protein kinase KIN1: chromatin immunoprecipitation-chip, cellular response to heat
- ARO1 (YDR127W), pentafunctional protein ARO1p: chromatin immunoprecipitation-chip, cellular response to heat
- SAN1 (YDR143C), ubiquitin-protein ligase SAN1: chromatin immunoprecipitation-chip, cellular response to heat
- SWI5 (YDR146C), DNA-binding transcription factor SWI5: chromatin immunoprecipitation-chip, cellular response to heat
- EKI1 (YDR147W), bifunctional choline kinase/ethanolamine kinase EKI1: chromatin immunoprecipitation-chip, cellular response to heat
- CTH1 (YDR151C), putative mRNA-binding protein CTH1: chromatin immunoprecipitation-chip, cellular response to heat
- GIR2 (YDR152W), Gir2p: chromatin immunoprecipitation-chip, cellular response to heat
- CPR1 (YDR155C), peptidylprolyl isomerase CPR1: chromatin immunoprecipitation-chip
- RPA14 (YDR156W), DNA-directed RNA polymerase I subunit RPA14: chromatin immunoprecipitation-chip
- HOM2 (YDR158W), aspartate-semialdehyde dehydrogenase: microarray RNA expression level
- YDR169C-A, uncharacterized protein: chromatin immunoprecipitation-chip, cellular response to heat
- YDR170W-A, gag protein: microarray RNA expression level
- ARG82 (YDR173C), inositol polyphosphate multikinase: chromatin immunoprecipitation-chip, cellular response to heat
- HMO1 (YDR174W), Hmo1p: chromatin immunoprecipitation-chip, cellular response to heat
- RVB1 (YDR190C), RuvB family ATP-dependent DNA helicase pontin: chromatin immunoprecipitation-chip
- HST4 (YDR191W), NAD-dependent histone deacetylase HST4: chromatin immunoprecipitation-chip
- RAV2 (YDR202C), Rav2p: chromatin immunoprecipitation-chip, cellular response to heat
- YDR210W-A, gag protein: microarray RNA expression level
- TCP1 (YDR212W), chaperonin-containing T-complex alpha subunit TCP1: microarray RNA expression level
- AHA1 (YDR214W), Aha1p: microarray RNA expression level
- GTB1 (YDR221W), Gtb1p: chromatin immunoprecipitation-chip, cellular response to heat
- COX20 (YDR231C), Cox20p: chromatin immunoprecipitation-chip, cellular response to heat
- SEC26 (YDR238C), coatomer subunit beta: chromatin immunoprecipitation-chip, cellular response to heat
- MNN10 (YDR245W), alpha-1,6-mannosyltransferase: chromatin immunoprecipitation-chip, cellular response to heat
- YDR246W-A, uncharacterized protein: chromatin immunoprecipitation-chip, cellular response to heat
- RKM4 (YDR257C), ribosomal lysine N-methyltransferase: chromatin immunoprecipitation-chip
- YDR261C-C, gag protein: microarray RNA expression level
- YDR261W-A, gag protein: microarray RNA expression level
- AKR1 (YDR264C), palmitoyltransferase AKR1: chromatin immunoprecipitation-chip, cellular response to heat
- PEX10 (YDR265W), ubiquitin-protein ligase peroxin 10: chromatin immunoprecipitation-chip, cellular response to heat
- RRP45 (YDR280W), exosome non-catalytic core subunit RRP45: chromatin immunoprecipitation-chip, cellular response to heat
- SUR2 (YDR297W), sphingosine hydroxylase: chromatin immunoprecipitation-chip, cellular response to heat
- RSC3 (YDR303C), Rsc3p: chromatin immunoprecipitation-chip, cellular response to heat
- PFU1 (YDR306C), Pfu1p: chromatin immunoprecipitation-chip, cellular response to heat
- PIB1 (YDR313C), phosphatidylinositol-3-phosphate-binding ubiquitin-protein ligase: chromatin immunoprecipitation-chip
- YDR316W-A, gag protein: microarray RNA expression level
- YDR316W-B, gag-pol fusion protein: microarray RNA expression level
- PEP7 (YDR323C), phosphatidylinositol-3-phosphate binding protein: chromatin immunoprecipitation-chip, cellular response to heat
- SKP1 (YDR328C), SCF ubiquitin ligase subunit SKP1: chromatin immunoprecipitation-chip, cellular response to heat; chromatin immunoprecipitation-chip
- RQC1 (YDR333C), Rqc1p: chromatin immunoprecipitation-chip, cellular response to heat
- SWR1 (YDR334W), chromatin-remodeling protein SWR1: chromatin immunoprecipitation-chip, cellular response to heat
- FCF1 (YDR339C), rRNA-processing protein FCF1: chromatin immunoprecipitation-chip, cellular response to heat
- HXT7 (YDR342C), hexose transporter HXT7: microarray RNA expression level
- YDR365W-A, gag protein: microarray RNA expression level
- DXO1 (YDR370C), Dxo1p: chromatin immunoprecipitation-chip, cellular response to heat
- CTS2 (YDR371W), putative chitinase: chromatin immunoprecipitation-chip, cellular response to heat
- VPS74 (YDR372C), Vps74p: chromatin immunoprecipitation-chip, cellular response to heat
- FRQ1 (YDR373W), frequenin: chromatin immunoprecipitation-chip, cellular response to heat
- BCS1 (YDR375C), bifunctional AAA family ATPase chaperone/translocase BCS1: chromatin immunoprecipitation-chip, cellular response to heat
- ARH1 (YDR376W), NADPH-adrenodoxin reductase: chromatin immunoprecipitation-chip, cellular response to heat
- ARO10 (YDR380W), phenylpyruvate decarboxylase ARO10: microarray RNA expression level
- EFT2 (YDR385W), elongation factor 2: chromatin immunoprecipitation-chip, cellular response to heat
- RVS167 (YDR388W), amphiphysin: microarray RNA expression level
- RPT3 (YDR394W), proteasome regulatory particle base subunit RPT3: microarray RNA expression level
- YDR396W: microarray RNA expression level
- DFM1 (YDR411C), Dfm1p: chromatin immunoprecipitation-chip, cellular response to heat
- RRP17 (YDR412W), rRNA-processing protein RRP17: chromatin immunoprecipitation-chip, cellular response to heat
- ERD1 (YDR414C), Erd1p: chromatin immunoprecipitation-chip, cellular response to heat
- RPL12B (YDR418W), 60S ribosomal protein uL11 RPL12B: microarray RNA expression level
- RPS18A (YDR450W), 40S ribosomal protein uS13 RPS18A: microarray RNA expression level
- YHP1 (YDR451C), Yhp1p: chromatin immunoprecipitation-chip, cellular response to heat
- PPN1 (YDR452W), endopolyphosphatase: chromatin immunoprecipitation-chip, cellular response to heat
- TOM1 (YDR457W), E3 ubiquitin-protein ligase TOM1: chromatin immunoprecipitation-chip, cellular response to heat; chromatin immunoprecipitation-chip
- RMT2 (YDR465C), protein-arginine N5-methyltransferase: chromatin immunoprecipitation-chip
- PKH3 (YDR466W), protein kinase PKH3: chromatin immunoprecipitation-chip
- JIP4 (YDR475C), Jip4p: chromatin immunoprecipitation-chip, cellular response to heat
- SNF1 (YDR477W), AMP-activated serine/threonine-protein kinase catalytic subunit SNF1: chromatin immunoprecipitation-chip, cellular response to heat
- DIG2 (YDR480W), Dig2p: chromatin immunoprecipitation-chip, cellular response to heat
- RIB3 (YDR487C), 3,4-dihydroxy-2-butanone-4-phosphate synthase RIB3: chromatin immunoprecipitation-chip, cellular response to heat
- ITR1 (YDR497C), myo-inositol transporter ITR1: chromatin immunoprecipitation-chip, cellular response to heat
- SAM2 (YDR502C), methionine adenosyltransferase SAM2: microarray RNA expression level
- SMT3 (YDR510W), SUMO family protein SMT3: chromatin immunoprecipitation-chip, cellular response to heat
- EUG1 (YDR518W), protein disulfide isomerase EUG1: chromatin immunoprecipitation-chip, cellular response to heat
- FPR2 (YDR519W), peptidylprolyl isomerase family protein FPR2: chromatin immunoprecipitation-chip, cellular response to heat
- URC2 (YDR520C), Urc2p: chromatin immunoprecipitation-chip, cellular response to heat
- SNA2 (YDR525W-A), Sna2p: chromatin immunoprecipitation-chip, cellular response to heat
- IRC22 (YEL001C), Irc22p: chromatin immunoprecipitation-chip, cellular response to heat
- YEA6 (YEL006W), NAD+ transporter: chromatin immunoprecipitation-chip, cellular response to heat
- EDC3 (YEL015W), Edc3p: chromatin immunoprecipitation-chip, cellular response to heat
- PMP2 (YEL017C-A), proteolipid ATPase: chromatin immunoprecipitation-chip, cellular response to heat
- GTT3 (YEL017W), Gtt3p: chromatin immunoprecipitation-chip, cellular response to heat
- GEA2 (YEL022W), Arf family guanine nucleotide exchange factor GEA2: chromatin immunoprecipitation-chip
- YEL023C, uncharacterized protein: chromatin immunoprecipitation-chip
- SNU13 (YEL026W), RNA binding protein SNU13: chromatin immunoprecipitation-chip, cellular response to heat
- HYP2 (YEL034W), translation elongation factor eIF-5A: microarray RNA expression level
- UTR4 (YEL038W), putative acireductone synthase UTR4: chromatin immunoprecipitation-chip, cellular response to heat
- GDA1 (YEL042W), guanosine diphosphatase: chromatin immunoprecipitation-chip, cellular response to heat
- VMA8 (YEL051W), H(+)-transporting V1 sector ATPase subunit D: chromatin immunoprecipitation-chip, cellular response to heat
- POL5 (YEL055C), DNA-directed DNA polymerase: chromatin immunoprecipitation-chip, cellular response to heat
- CAN1 (YEL063C), arginine permease CAN1: chromatin immunoprecipitation-chip, cellular response to heat
- DLD3 (YEL071W), D-lactate dehydrogenase: chromatin immunoprecipitation-chip, cellular response to heat
- YEL077C, Y' element ATP-dependent helicase: microarray RNA expression level
- NTF2 (YER009W), Ran GTPase-binding protein NTF2: chromatin immunoprecipitation-chip, cellular response to heat
- TIR1 (YER011W), GPI-anchored mannoprotein: chromatin immunoprecipitation-chip, cellular response to heat
- PRP22 (YER013W), DEAH-box ATP-dependent RNA helicase PRP22: chromatin immunoprecipitation-chip
- SBH2 (YER019C-A), Arf family guanine nucleotide exchange factor SBH2: chromatin immunoprecipitation-chip, cellular response to heat
- GPA2 (YER020W), guanine nucleotide-binding protein subunit alpha: chromatin immunoprecipitation-chip, cellular response to heat
- RPN3 (YER021W), proteasome regulatory particle lid subunit RPN3: chromatin immunoprecipitation-chip, cellular response to heat
- GCD11 (YER025W), translation initiation factor eIF2 subunit gamma: chromatin immunoprecipitation-chip
- MIG3 (YER028C), Mig3p: chromatin immunoprecipitation-chip, cellular response to heat
- SMB1 (YER029C), mRNA splicing protein SMB1: chromatin immunoprecipitation-chip, cellular response to heat
- YER034W, uncharacterized protein: chromatin immunoprecipitation-chip, cellular response to heat
- HVG1 (YER039C), putative GDP-mannose transporter: chromatin immunoprecipitation-chip
- YER039C-A, uncharacterized protein: chromatin immunoprecipitation-chip
- GLN3 (YER040W), nitrogen-responsive transcriptional regulator GLN3: chromatin immunoprecipitation-chip
- SAH1 (YER043C), adenosylhomocysteinase: microarray RNA expression level
- ISD11 (YER048W-A), Isd11p: chromatin immunoprecipitation-chip
- RSM18 (YER050C), mitochondrial 37S ribosomal protein bS18m RSM18: chromatin immunoprecipitation-chip, cellular response to heat
- JHD1 (YER051W): chromatin immunoprecipitation-chip, cellular response to heat
- PCL6 (YER059W), Pcl6p: chromatin immunoprecipitation-chip, cellular response to heat
- THO1 (YER063W), Tho1p: chromatin immunoprecipitation-chip, cellular response to heat
- MOT2 (YER068W), CCR4-NOT core ubiquitin-protein ligase subunit MOT2: chromatin immunoprecipitation-chip
- ARG5,6 (YER069W), bifunctional acetylglutamate kinase/N-acetyl-gamma-glutamyl-phosphate reductase: chromatin immunoprecipitation-chip, cellular response to heat
- RNR1 (YER070W), ribonucleotide-diphosphate reductase subunit RNR1: chromatin immunoprecipitation-chip, cellular response to heat
- VTC1 (YER072W), Vtc1p: microarray RNA expression level
- GET2 (YER083C), GET complex subunit GET2: chromatin immunoprecipitation-chip, cellular response to heat
- LDM1 (YER085C), myosin adaptor LDM1: chromatin immunoprecipitation-chip, cellular response to heat
- SBH1 (YER087C-B), Arf family guanine nucleotide exchange factor SBH1: chromatin immunoprecipitation-chip, cellular response to heat
- DOT6 (YER088C), Dot6p: chromatin immunoprecipitation-chip, cellular response to heat
- PUP3 (YER094C), proteasome core particle subunit beta 3: chromatin immunoprecipitation-chip, cellular response to heat
- RAD51 (YER095W), recombinase RAD51: chromatin immunoprecipitation-chip, cellular response to heat
- UBC6 (YER100W), E2 ubiquitin-conjugating protein UBC6: chromatin immunoprecipitation-chip, cellular response to heat
- NUP157 (YER105C), Nup157p: chromatin immunoprecipitation-chip, cellular response to heat; chromatin immunoprecipitation-chip
- MAM1 (YER106W), Mam1p: chromatin immunoprecipitation-chip
- RPS26B (YER131W), 40S ribosomal protein eS26 RPS26B: microarray RNA expression level
- GDI1 (YER136W), Gdi1p: chromatin immunoprecipitation-chip, cellular response to heat
- YER137C-A, gag protein: microarray RNA expression level
- RTR1 (YER139C), RNA polymerase II subunit B1 CTD phosphatase RTR1: chromatin immunoprecipitation-chip, cellular response to heat
- EMP65 (YER140W), Emp65p: chromatin immunoprecipitation-chip, cellular response to heat
- LSM5 (YER146W), RNA-binding protein LSM5: chromatin immunoprecipitation-chip, cellular response to heat
- SPI1 (YER150W), Spi1p: chromatin immunoprecipitation-chip, cellular response to heat; microarray RNA expression level
- MYG1 (YER156C), Myg1p: chromatin immunoprecipitation-chip
- COG3 (YER157W), Golgi transport complex subunit COG3: chromatin immunoprecipitation-chip
- YER159C-A, gag protein: microarray RNA expression level
- GCG1 (YER163C), gamma-glutamylcyclotransferase: chromatin immunoprecipitation-chip, cellular response to heat
- CCA1 (YER168C), tRNA adenylyltransferase: chromatin immunoprecipitation-chip, cellular response to heat
- RPH1 (YER169W), Rph1p: chromatin immunoprecipitation-chip, cellular response to heat
- ECM32 (YER176W), RNA helicase: chromatin immunoprecipitation-chip, cellular response to heat
- YER188C-A, uncharacterized protein: chromatin immunoprecipitation-chip, cellular response to heat
- YFL002W-B, gag protein: microarray RNA expression level
- SEC4 (YFL005W), Rab family GTPase SEC4: chromatin immunoprecipitation-chip
- IES1 (YFL013C), Ies1p: chromatin immunoprecipitation-chip, cellular response to heat
- HSP12 (YFL014W), lipid-binding protein HSP12: microarray RNA expression level
- MDJ1 (YFL016C), Mdj1p: chromatin immunoprecipitation-chip, cellular response to heat
- LPD1 (YFL018C), dihydrolipoyl dehydrogenase: chromatin immunoprecipitation-chip, cellular response to heat
- BUD27 (YFL023W), prefoldin-like protein: chromatin immunoprecipitation-chip
- EPL1 (YFL024C), Epl1p: chromatin immunoprecipitation-chip
- STE2 (YFL026W), alpha-factor pheromone receptor STE2: chromatin immunoprecipitation-chip, cellular response to heat; microarray RNA expression level
- RPL22B (YFL034C-A), 60S ribosomal protein eL22 RPL22B: chromatin immunoprecipitation-chip, cellular response to heat
- ACT1 (YFL039C), actin: chromatin immunoprecipitation-chip, cellular response to heat
- YFR018C, uncharacterized protein: chromatin immunoprecipitation-chip, cellular response to heat
- FAB1 (YFR019W), 1-phosphatidylinositol-3-phosphate 5-kinase: chromatin immunoprecipitation-chip, cellular response to heat
- PES4 (YFR023W), Pes4p: chromatin immunoprecipitation-chip, cellular response to heat
- LSB3 (YFR024C-A), Lsb3p: microarray RNA expression level
- RPL2A (YFR031C-A), 60S ribosomal protein uL2 RPL2A: microarray RNA expression level
- DUG1 (YFR044C), metallodipeptidase: microarray RNA expression level
- RPN12 (YFR052W), proteasome regulatory particle lid subunit RPN12: microarray RNA expression level
- ERG26 (YGL001C), sterol-4-alpha-carboxylate 3-dehydrogenase (decarboxylating): microarray RNA expression level
- LEU1 (YGL009C), 3-isopropylmalate dehydratase LEU1: microarray RNA expression level
- HEM2 (YGL040C), porphobilinogen synthase HEM2: chromatin immunoprecipitation-chip, cellular response to heat
- DST1 (YGL043W), transcription elongation factor DST1: chromatin immunoprecipitation-chip, cellular response to heat
- RNA15 (YGL044C), Rna15p: chromatin immunoprecipitation-chip, cellular response to heat
- MNP1 (YGL068W), mitochondrial 54S ribosomal protein bL12m MNP1: chromatin immunoprecipitation-chip, cellular response to heat; chromatin immunoprecipitation-chip

Regulator: REB1
Regulator gene: YBR049C, DNA-binding protein REB1
